Organism: Pseudomonas amygdali pv. lachrymans (Pseudomonas syringae pv. lachrymans)

Sub-pathway: 2-dehydro-3-deoxy-D-gluconate from pectin
Step 2 of 5: Pectate lyase, gene pelP, UniProt P72242, EC 4.2.2.2
  Eliminative cleavage of (1->4)-alpha-D-galacturonan to give oligosaccharides with 4-deoxy-alpha-D-galact-4-enuronosyl groups at their non-reducing ends.
  Cofactors: Ca(2+)
  Location: Secreted
  Function: Plays a role in bacterial invasion of plants.

Pathway: pectin degradation (glycan metabolism) in Pseudomonas amygdali pv. lachrymans (Pseudomonas syringae pv. lachrymans).
